MNXR191873: mitomycin 6-O-methyltransferase

Reaction: S-adenosyl-L-homocysteine (MNXM1102167) + mitomycin A (MNXM1107807) = 6-demethylmitomycin A (MNXM1107803) + S-adenosyl-L-methionine (MNXM1363767)
Mass and charge balanced.
Compounds:
- S-adenosyl-L-homocysteine (MNXM1102167; chebi:57856), C14H20N6O5S, charge 0, SMILES NC1=NC=NC2=C1N=CN2[C@@H]1O[C@H](CSCC[C@H]([NH3+])C(=O)[O-])[C@@H](O)[C@H]1O
- mitomycin A (MNXM1107807; chebi:84589), C16H18N3O6, charge -1, SMILES COC1=C(C)C(=O)C2=C(C1=O)[C-](COC(N)=O)[C@@]1(OC)[C@H]3N[C@H]3CN21
- 6-demethylmitomycin A (MNXM1107803; chebi:84955), C15H15N3O6, charge -2, SMILES CO[C@@]12[C-](COC(N)=O)C3=C(C(=O)C(C)=C([O-])C3=O)N1C[C@@H]1N[C@@H]12
- S-adenosyl-L-methionine (MNXM1363767; chebi:59789), C15H23N6O5S, charge 1, SMILES C[S+](CC[C@H]([NH3+])C(=O)[O-])C[C@H]1O[C@@H](N2C=NC3=C2N=CN=C3N)[C@H](O)[C@@H]1O
EC numbers: 2.1.1.316 (mitomycin 6-O-methyltransferase)

The same reaction in each source database:
- Rhea 45104: 6-demethylmitomycin A + S-adenosyl-L-methionine = mitomycin A + S-adenosyl-L-homocysteine
